Network: CXCR4-GNAQ-PLCB/G-calcineurin signaling pathway
KEGG network element N00401, Homo sapiens
Type: Reference

Definition
CXCL12 -> CXCR4 -> GNAQ -> (PLCB,PLCG) -> IP3 -> Ca2+ -> CALM == CN -> NFAT

Steps
Step 1: CXCL12 activates CXCR4.
Step 2: CXCR4 activates GNAQ.
Step 3: GNAQ activates (PLCB,PLCG) (PLCB1, PLCB2, PLCB3, PLCB4, PLCG1, PLCG2).
Step 4: (PLCB,PLCG) leads to IP3 (D-myo-Inositol 1, 4, 5-trisphosphate).
Step 5: IP3 leads to Ca2+ (Calcium cation).
Step 6: Ca2+ activates CALM (CALM1, CALM2, CALM3).
Step 7: CALM forms a complex with CN (PPP3CA, PPP3CB, PPP3CC, PPP3R1, PPP3R2).
Step 8: CN activates NFAT (NFATC1, NFATC2, NFATC3, NFATC4).

Metabolites
  D-myo-Inositol 1,4,5-trisphosphate (C01245)
  Calcium cation (C00076)

Genes
  CXCL12; C-X-C motif chemokine ligand 12 (GeneID 6387)
  CXCR4; C-X-C motif chemokine receptor 4 (GeneID 7852)
  GNAQ; G protein subunit alpha q (GeneID 2776)
  PLCB1; phospholipase C beta 1 (GeneID 23236)
  PLCB2; phospholipase C beta 2 (GeneID 5330)
  PLCB3; phospholipase C beta 3 (GeneID 5331)
  PLCB4; phospholipase C beta 4 (GeneID 5332)
  PLCG1; phospholipase C gamma 1 (GeneID 5335)
  PLCG2; phospholipase C gamma 2 (GeneID 5336)
  CALM1; calmodulin 1 (GeneID 801)
  CALM2; calmodulin 2 (GeneID 805)
  CALM3; calmodulin 3 (GeneID 808)
  PPP3CA; protein phosphatase 3 catalytic subunit alpha (GeneID 5530)
  PPP3CB; protein phosphatase 3 catalytic subunit beta (GeneID 5532)
  PPP3CC; protein phosphatase 3 catalytic subunit gamma (GeneID 5533)
  PPP3R1; protein phosphatase 3 regulatory subunit B, alpha (GeneID 5534)
  PPP3R2; protein phosphatase 3 regulatory subunit B, beta (GeneID 5535)
  NFATC1; nuclear factor of activated T cells 1 (GeneID 4772)
  NFATC2; nuclear factor of activated T cells 2 (GeneID 4773)
  NFATC3; nuclear factor of activated T cells 3 (GeneID 4775)
  NFATC4; nuclear factor of activated T cells 4 (GeneID 4776)

Network maps
  Human immunodeficiency virus 1 (HIV-1) (nt06161)
  Human cytomegalovirus (HCMV) (nt06167)

Pathways
  Chemokine signaling pathway (hsa04062)
  Calcium signaling pathway (hsa04020)

References
  Wu Y and Yoder A. Chemokine coreceptor signaling in HIV-1 infection and pathogenesis. PLoS Pathog 5:e1000520 (2009) doi:10.1371/journal.ppat.1000520
  Knopf A et al. CXCR4: A New Player in an Old Scene? ORL J Otorhinolaryngol Relat Spec 79:34-42 (2017) doi:10.1159/000455706
  Scala S. Molecular Pathways: Targeting the CXCR4-CXCL12 Axis--Untapped Potential in the Tumor Microenvironment. Clin Cancer Res 21:4278-85 (2015) doi:10.1158/1078-0432.CCR-14-0914
  Barbieri F et al. Role of chemokine network in the development and progression of ovarian cancer: a potential novel pharmacological target. J Oncol 2010:426956 (2010) doi:10.1155/2010/426956
